Peroxisome in Sungouiella intermedia
Subsystem of sintGEM, a genome-scale metabolic model of Sungouiella intermedia. It holds 91 reactions and 16 genes.

1. acetyl-CoA C-acyltransferase (palmitoyl-CoA) (r_0100), EC 2.3.1.16
   3-oxooctadecanoyl-CoA + CoA => acetyl-CoA + palmitoyl-CoA  (peroxisome)
   Genes: YIL160C [Seq_4462]

2. carnitine O-acetyltransferase (r_0253), EC 2.3.1.7
   (R)-carnitine + acetyl-CoA => CoA + O-acetylcarnitine  (peroxisome)
   Genes: YML042W [Seq_2858]

3. acyl-CoA oxidase (hexadecanoyl-CoA) (r_0123), EC 1.3.3.6
   oxygen + palmitoyl-CoA => hexadec-2-enoyl-CoA + hydrogen peroxide  (peroxisome)
   Genes: YGL205W [Seq_2351] or YGL205W [Seq_73]

4. fatty-acid--CoA ligase (hexadecanoate) (r_0402), EC 6.2.1.3
   ATP + CoA + palmitate <=> AMP + diphosphate + palmitoyl-CoA  (peroxisome)
   Genes: YER015W [Seq_2834] or YER015W [Seq_945]

5. acetyl-CoA C-acyltransferase (tetracosanoyl-CoA) (r_0101), EC 2.3.1.16
   3-oxohexacosanoyl-CoA + CoA => acetyl-CoA + tetracosanoyl-CoA  (peroxisome)
   Genes: YIL160C [Seq_4462]

6. acyl-CoA oxidase (tetracosanoyl-CoA) (r_2241), EC 1.3.3.6
   oxygen + tetracosanoyl-CoA => hydrogen peroxide + trans-tetracos-2-enoyl-CoA  (peroxisome)
   Genes: YGL205W [Seq_2351] or YGL205W [Seq_73]
   Evidence: PMID 12697341

7. acetyl-CoA C-acyltransferase (myristoyl-CoA) (r_0102), EC 2.3.1.16
   3-oxopalmitoyl-CoA + CoA => acetyl-CoA + myristoyl-CoA  (peroxisome)
   Genes: YIL160C [Seq_4462]

8. acyl-CoA oxidase (tetradecanoyl-CoA) (r_0125), EC 1.3.3.6
   myristoyl-CoA + oxygen => hydrogen peroxide + trans-tetradec-2-enoyl-CoA  (peroxisome)
   Genes: YGL205W [Seq_2351] or YGL205W [Seq_73]

9. fatty-acid--CoA ligase (tetradecanoate) (r_0412), EC 6.2.1.3
   ATP + CoA + myristate <=> AMP + diphosphate + myristoyl-CoA  (peroxisome)
   Genes: YER015W [Seq_2834] or YER015W [Seq_945]

10. acetyl-CoA C-acyltransferase (lauroyl-CoA) (r_0105), EC 2.3.1.16
   3-oxotetradecanoyl-CoA + CoA => acetyl-CoA + lauroyl-CoA  (peroxisome)
   Genes: YIL160C [Seq_4462]

11. acyl-CoA oxidase (dodecanoyl-CoA) (r_0121), EC 1.3.3.6
   lauroyl-CoA + oxygen => hydrogen peroxide + trans-dodec-2-enoyl-CoA  (peroxisome)
   Genes: YGL205W [Seq_2351] or YGL205W [Seq_73]

12. fatty-acid--CoA ligase (dodecanoate) (r_0400), EC 6.2.1.3
   ATP + CoA + laurate <=> AMP + diphosphate + lauroyl-CoA  (peroxisome)
   Genes: YER015W [Seq_2834] or YER015W [Seq_945]

13. acetyl-CoA C-acyltransferase (octanoyl-CoA) (r_0106), EC 2.3.1.16
   3-oxodecanoyl-CoA + CoA => acetyl-CoA + octanoyl-CoA  (peroxisome)
   Genes: YIL160C [Seq_4462]

14. fatty-acid--CoA ligase (octanoate) (r_0410), EC 6.2.1.3
   ATP + CoA + octanoate <=> AMP + diphosphate + octanoyl-CoA  (peroxisome)
   Genes: YER015W [Seq_2834] or YER015W [Seq_945]

15. acyl-CoA oxidase (octanoyl-CoA) (r_2238), EC 1.3.3.6
   octanoyl-CoA + oxygen => hydrogen peroxide + trans-oct-2-enoyl-CoA  (peroxisome)
   Genes: YGL205W [Seq_2351] or YGL205W [Seq_73]
   Evidence: PMID 12697341

16. acetyl-CoA C-acyltransferase (decanoyl-CoA) (r_0107), EC 2.3.1.16
   3-oxolauroyl-CoA + CoA => acetyl-CoA + decanoyl-CoA  (peroxisome)
   Genes: YIL160C [Seq_4462]

17. acyl-CoA oxidase (decanoyl-CoA) (r_0120), EC 1.3.3.6
   decanoyl-CoA + oxygen => hydrogen peroxide + trans-dec-2-enoyl-CoA  (peroxisome)
   Genes: YGL205W [Seq_2351] or YGL205W [Seq_73]

18. fatty-acid--CoA ligase (decanoate) (r_0399), EC 6.2.1.3
   ATP + CoA + decanoate <=> AMP + decanoyl-CoA + diphosphate  (peroxisome)
   Genes: YER015W [Seq_2834] or YER015W [Seq_945]

19. alanine glyoxylate aminotransferase (r_0156), EC 2.6.1.44
   glyoxylate + L-alanine => L-glycine + pyruvate  (cytoplasm)
   Genes: YFL030W [Seq_3693]

20. carnitine O-acetyltransferase (r_0252), EC 2.3.1.7
   (R)-carnitine + acetyl-CoA => CoA + O-acetylcarnitine  (cytoplasm)
   Genes: YAR035W [Seq_1407] or YER024W [Seq_4376]
   Evidence: PMID 11329169

21. carnitine O-acetyltransferase (r_0254), EC 2.3.1.7
   CoA + O-acetylcarnitine => (R)-carnitine + acetyl-CoA  (mitochondrion)
   Genes: YML042W [Seq_2858]

22. catalase (r_0256), EC 1.11.1.6
   2 hydrogen peroxide => 2 H2O + oxygen  (peroxisome)
   Genes: YDR256C [Seq_5520]
   Evidence: PMID 9931255

23. isocitrate dehydrogenase (NADP) (r_0659), EC 1.1.1.42
   isocitrate + NADP(+) => 2-oxoglutarate + CO2 + NADPH  (cytoplasm)
   Genes: YDL066W [Seq_4931] or YDL066W [Seq_4932]
   Evidence: PMID 9175438

24. mevalonate kinase (atp) (r_0735), EC 2.7.1.36
   (R)-mevalonate + ATP => (R)-5-phosphomevalonic acid + ADP + H+  (cytoplasm)
   Genes: YMR208W [Seq_891]

25. mevalonate kinase (ctp) (r_0736), EC 2.7.1.36
   (R)-mevalonate + CTP => (R)-5-phosphomevalonic acid + CDP + H+  (cytoplasm)
   Genes: YMR208W [Seq_891]

26. mevalonate kinase (gtp) (r_0737), EC 2.7.1.36
   (R)-mevalonate + GTP => (R)-5-phosphomevalonic acid + GDP + H+  (cytoplasm)
   Genes: YMR208W [Seq_891]

27. mevalonate kinase (UTP) (r_0738), EC 2.7.1.36
   (R)-mevalonate + UTP => (R)-5-phosphomevalonic acid + H+ + UDP  (cytoplasm)
   Genes: YMR208W [Seq_891]

28. NAD diphosphatase (r_0764), EC 3.6.1.22
   H2O + NAD => AMP + 2 H+ + NMN  (peroxisome)
   Genes: YGL067W [Seq_3963]

29. isocitrate dehydrogenase (r_2131), EC 1.1.1.42
   isocitrate + NADP(+) => 2-oxoglutarate + CO2 + NADPH  (mitochondrion)
   Genes: YDL066W [Seq_4931] or YDL066W [Seq_4932]
   Evidence: PMID 1989987, 8099357

30. fatty-acid--CoA ligase (dodecanoate), ER membrane (r_2194), EC 6.2.1.3
   CoA + ATP + laurate <=> lauroyl-CoA + AMP + diphosphate  (endoplasmic reticulum membrane)
   Genes: YOR317W [Seq_1101]
   Evidence: PMID 22345606

31. fatty-acid--CoA ligase (tetradecanoate), ER membrane (r_2195), EC 6.2.1.3
   CoA + ATP + myristate <=> myristoyl-CoA + AMP + diphosphate  (endoplasmic reticulum membrane)
   Genes: YOR317W [Seq_1101]
   Evidence: PMID 22345606

32. fatty-acid--CoA ligase (hexadecanoate), ER membrane (r_2196), EC 6.2.1.3
   CoA + ATP + palmitate <=> palmitoyl-CoA + AMP + diphosphate  (endoplasmic reticulum membrane)
   Genes: YOR317W [Seq_1101]
   Evidence: PMID 22345606

33. fatty-acid--CoA ligase (hexadecenoate), ER membrane (r_2197), EC 6.2.1.3
   CoA + ATP + palmitoleate <=> palmitoleoyl-CoA(4-) + AMP + diphosphate  (endoplasmic reticulum membrane)
   Genes: YOR317W [Seq_1101]
   Evidence: PMID 22345606

34. fatty-acid--CoA ligase (octadecanoate), ER membrane (r_2198), EC 6.2.1.3
   CoA + ATP + stearate <=> stearoyl-CoA + AMP + diphosphate  (endoplasmic reticulum membrane)
   Genes: YOR317W [Seq_1101]
   Evidence: PMID 22345606

35. fatty-acid--CoA ligase (octadecenoate), ER membrane (r_2199), EC 6.2.1.3
   CoA + ATP + oleate <=> oleoyl-CoA + AMP + diphosphate  (endoplasmic reticulum membrane)
   Genes: YOR317W [Seq_1101]
   Evidence: PMID 22345606

36. fatty-acid--CoA ligase (dodecanoate), lipid particle (r_2200), EC 6.2.1.3
   CoA + ATP + laurate <=> diphosphate + AMP + lauroyl-CoA  (lipid particle)
   Genes: YOR317W [Seq_1101]
   Evidence: PMID 22345606

37. fatty-acid--CoA ligase (tetradecanoate), lipid particle (r_2201), EC 6.2.1.3
   CoA + ATP + myristate <=> diphosphate + AMP + myristoyl-CoA  (lipid particle)
   Genes: YOR317W [Seq_1101]
   Evidence: PMID 22345606

38. fatty-acid--CoA ligase (hexadecanoate), lipid particle (r_2202), EC 6.2.1.3
   CoA + ATP + palmitate <=> diphosphate + AMP + palmitoyl-CoA  (lipid particle)
   Genes: YOR317W [Seq_1101]
   Evidence: PMID 22345606

39. fatty-acid--CoA ligase (hexadecenoate), lipid particle (r_2203), EC 6.2.1.3
   CoA + ATP + palmitoleate <=> diphosphate + AMP + palmitoleoyl-CoA(4-)  (lipid particle)
   Genes: YOR317W [Seq_1101]
   Evidence: PMID 22345606

40. fatty-acid--CoA ligase (octadecanoate), lipid particle (r_2204), EC 6.2.1.3
   CoA + ATP + stearate <=> diphosphate + AMP + stearoyl-CoA  (lipid particle)
   Genes: YOR317W [Seq_1101]
   Evidence: PMID 22345606

41. fatty-acid--CoA ligase (octadecenoate), lipid particle (r_2205), EC 6.2.1.3
   CoA + ATP + oleate <=> diphosphate + AMP + oleoyl-CoA  (lipid particle)
   Genes: YOR317W [Seq_1101]
   Evidence: PMID 22345606

42. fatty-acid--CoA ligase (hexadecenoate), peroxisome (r_2206), EC 6.2.1.3
   ATP + CoA + palmitoleate <=> AMP + diphosphate + palmitoleoyl-CoA(4-)  (peroxisome)
   Genes: YER015W [Seq_2834] or YER015W [Seq_945]
   Evidence: PMID 22345606

43. acyl-CoA oxidase (palmitoleoyl-CoA) (r_2242), EC 1.3.3.6
   oxygen + palmitoleoyl-CoA(4-) => hydrogen peroxide + trans-2,cis-9-hexadecadienoyl-CoA  (peroxisome)
   Genes: YGL205W [Seq_2351] or YGL205W [Seq_73]
   Evidence: PMID 12697341

44. fatty-acid--CoA ligase (octadecanoate), peroxisome (r_2207), EC 6.2.1.3
   ATP + CoA + stearate <=> AMP + diphosphate + stearoyl-CoA  (peroxisome)
   Genes: YER015W [Seq_2834] or YER015W [Seq_945]
   Evidence: PMID 22345606

45. acyl-CoA oxidase (octadecanoyl-CoA) (r_0124), EC 1.3.3.6
   oxygen + stearoyl-CoA => hydrogen peroxide + trans-octadec-2-enoyl-CoA  (peroxisome)
   Genes: YGL205W [Seq_2351] or YGL205W [Seq_73]

46. fatty-acid--CoA ligase (octadecenoate), peroxisome (r_2208), EC 6.2.1.3
   ATP + CoA + oleate <=> AMP + diphosphate + oleoyl-CoA  (peroxisome)
   Genes: YER015W [Seq_2834] or YER015W [Seq_945]
   Evidence: PMID 22345606

47. acyl-CoA oxidase (oleoyl-CoA) (r_2245), EC 1.3.3.6
   oleoyl-CoA + oxygen => hydrogen peroxide + trans-2,cis-9-octadecadienoyl-CoA  (peroxisome)
   Genes: YGL205W [Seq_2351] or YGL205W [Seq_73]
   Evidence: PMID 12697341

48. fatty-acid--CoA ligase (arachidate), cell envelope (r_2209), EC 6.2.1.3
   ATP + CoA + arachidate <=> AMP + diphosphate + icosanoyl-CoA  (cell envelope)
   Genes: YOR317W [Seq_1101]
   Evidence: PMID 22345606

49. fatty-acid--CoA ligase (behenate), cell envelope (r_2210), EC 6.2.1.3
   ATP + CoA + behenate <=> AMP + diphosphate + docosanoyl-CoA  (cell envelope)
   Genes: YOR317W [Seq_1101]
   Evidence: PMID 22345606

50. fatty-acid--CoA ligase (lignoceric acid), cell envelope (r_2211), EC 6.2.1.3
   ATP + CoA + lignoceric acid <=> AMP + diphosphate + tetracosanoyl-CoA  (cell envelope)
   Genes: YOR317W [Seq_1101]
   Evidence: PMID 22345606

51. fatty-acid--CoA ligase (cerotic acid), cell envelope (r_2212), EC 6.2.1.3
   ATP + CoA + cerotic acid <=> AMP + diphosphate + hexacosanoyl-CoA  (cell envelope)
   Genes: YOR317W [Seq_1101]
   Evidence: PMID 22345606

52. acetyl-CoA C-acyltransferase (acetyl-CoA) (r_2283), EC 2.3.1.16
   CoA + acetoacetyl-CoA => 2 acetyl-CoA  (peroxisome)
   Genes: YIL160C [Seq_4462]
   Evidence: PMID 12697341

53. acetyl-CoA C-acyltransferase (butanoyl-CoA) (r_2284), EC 2.3.1.16
   CoA + 3-oxohexanoyl-CoA => acetyl-CoA + butanoyl-CoA  (peroxisome)
   Genes: YIL160C [Seq_4462]
   Evidence: PMID 12697341

54. acyl-CoA oxidase (butanoyl-CoA) (r_2236), EC 1.3.3.6
   oxygen + butanoyl-CoA => hydrogen peroxide + but-2-enoyl-CoA  (peroxisome)
   Genes: YGL205W [Seq_2351] or YGL205W [Seq_73]
   Evidence: PMID 12697341

55. acetyl-CoA C-acyltransferase (hexanoyl-CoA) (r_2285), EC 2.3.1.16
   CoA + 3-oxooctanoyl-CoA => acetyl-CoA + hexanoyl-CoA  (peroxisome)
   Genes: YIL160C [Seq_4462]
   Evidence: PMID 12697341

56. acyl-CoA oxidase (hexanoyl-CoA) (r_2237), EC 1.3.3.6
   oxygen + hexanoyl-CoA => hydrogen peroxide + trans-hex-2-enoyl-CoA  (peroxisome)
   Genes: YGL205W [Seq_2351] or YGL205W [Seq_73]
   Evidence: PMID 12697341

57. acetyl-CoA C-acyltransferase (stearoyl-CoA) (r_2286), EC 2.3.1.16
   CoA + 3-oxoicosanoyl-CoA => acetyl-CoA + stearoyl-CoA  (peroxisome)
   Genes: YIL160C [Seq_4462]
   Evidence: PMID 12697341

58. acetyl-CoA C-acyltransferase (icosanoyl-CoA) (r_2287), EC 2.3.1.16
   CoA + 3-oxodocosanoyl-CoA => acetyl-CoA + icosanoyl-CoA  (peroxisome)
   Genes: YIL160C [Seq_4462]
   Evidence: PMID 12697341

59. acyl-CoA oxidase (icosanoyl-CoA) (r_2239), EC 1.3.3.6
   oxygen + icosanoyl-CoA => hydrogen peroxide + trans-icos-2-enoyl-CoA  (peroxisome)
   Genes: YGL205W [Seq_2351] or YGL205W [Seq_73]
   Evidence: PMID 12697341

60. acetyl-CoA C-acyltransferase (docosanoyl-CoA) (r_2288), EC 2.3.1.16
   CoA + 3-oxotetracosanoyl-CoA => acetyl-CoA + docosanoyl-CoA  (peroxisome)
   Genes: YIL160C [Seq_4462]
   Evidence: PMID 12697341

61. acyl-CoA oxidase (docosanoyl-CoA) (r_2240), EC 1.3.3.6
   oxygen + docosanoyl-CoA => hydrogen peroxide + trans-docos-2-enoyl-CoA  (peroxisome)
   Genes: YGL205W [Seq_2351] or YGL205W [Seq_73]
   Evidence: PMID 12697341

62. acetyl-CoA C-acyltransferase (cis-tetradec-7-enoyl-CoA) (r_2289), EC 2.3.1.16
   CoA + 3-oxo-cis-hexadec-9-enoyl-CoA => acetyl-CoA + cis-tetradec-7-enoyl-CoA  (peroxisome)
   Genes: YIL160C [Seq_4462]
   Evidence: PMID 12697341

63. acyl-CoA oxidase (cis-tetradec-7-enoyl-CoA) (r_2243), EC 1.3.3.6
   oxygen + cis-tetradec-7-enoyl-CoA => hydrogen peroxide + trans-2,cis-7-tetradecadienoyl-CoA  (peroxisome)
   Genes: YGL205W [Seq_2351] or YGL205W [Seq_73]
   Evidence: PMID 12697341

64. acetyl-CoA C-acyltransferase (cis-dodec-5-enoyl-CoA) (r_2290), EC 2.3.1.16
   CoA + 3-oxo-cis-tetradec-7-enoyl-CoA => acetyl-CoA + cis-dodec-5-enoyl-CoA  (peroxisome)
   Genes: YIL160C [Seq_4462]
   Evidence: PMID 12697341

65. acyl-CoA oxidase (cis-dodec-5-enoyl-CoA) (r_2244), EC 1.3.3.6
   oxygen + cis-dodec-5-enoyl-CoA => hydrogen peroxide + trans-2,cis-5-dodecadienoyl-CoA  (peroxisome)
   Genes: YGL205W [Seq_2351] or YGL205W [Seq_73]
   Evidence: PMID 12697341

66. delta3,delta2-enoyl-CoA isomerase (trans-2,cis-5-dodecadienoyl-CoA) (r_2296), EC 5.3.3.8
   trans-2,cis-5-dodecadienoyl-CoA => trans-3,cis-5-dodecadienoyl-CoA  (peroxisome)
   Genes: YLR284C [Seq_5441]
   Evidence: PMID 12697341

67. acetyl-CoA C-acyltransferase (cis-dec-3-enoyl-CoA) (r_2291), EC 2.3.1.16
   CoA + 3-oxo-cis-dodec-5-enoyl-CoA => acetyl-CoA + cis-dec-3-enoyl-CoA  (peroxisome)
   Genes: YIL160C [Seq_4462]
   Evidence: PMID 12697341

68. delta3,delta2-enoyl-CoA isomerase (cis-dec-3-enoyl-CoA) (r_2295), EC 5.3.3.8
   cis-dec-3-enoyl-CoA => trans-dec-2-enoyl-CoA  (peroxisome)
   Genes: YLR284C [Seq_5441]
   Evidence: PMID 12697341

69. acetyl-CoA C-acyltransferase (cis-hexadec-7-enoyl-CoA) (r_2292), EC 2.3.1.16
   CoA + 3-oxo-cis-octadec-9-enoyl-CoA => acetyl-CoA + cis-hexadec-7-enoyl-CoA  (peroxisome)
   Genes: YIL160C [Seq_4462]
   Evidence: PMID 12697341

70. acyl-CoA oxidase (cis-hexadec-7-enoyl-CoA) (r_2246), EC 1.3.3.6
   oxygen + cis-hexadec-7-enoyl-CoA => hydrogen peroxide + trans-2,cis-7-hexadecadienoyl-CoA  (peroxisome)
   Genes: YGL205W [Seq_2351] or YGL205W [Seq_73]
   Evidence: PMID 12697341

71. acetyl-CoA C-acyltransferase (cis-tetradec-5-enoyl-CoA) (r_2293), EC 2.3.1.16
   CoA + 3-oxo-cis-hexadec-7-enoyl-CoA => acetyl-CoA + cis-tetradec-5-enoyl-CoA  (peroxisome)
   Genes: YIL160C [Seq_4462]
   Evidence: PMID 12697341

72. acyl-CoA oxidase (cis-tetradec-5-enoyl-CoA) (r_2247), EC 1.3.3.6
   oxygen + cis-tetradec-5-enoyl-CoA => hydrogen peroxide + trans-2,cis-5-tetradecadienoyl-CoA  (peroxisome)
   Genes: YGL205W [Seq_2351] or YGL205W [Seq_73]
   Evidence: PMID 12697341

73. delta3,delta2-enoyl-CoA isomerase (trans-2,cis-5-tetradecadienoyl-CoA) (r_2299), EC 5.3.3.8
   trans-2,cis-5-tetradecadienoyl-CoA => trans-3,cis-5-tetradecadienoyl-CoA  (peroxisome)
   Genes: YLR284C [Seq_5441]
   Evidence: PMID 12697341

74. acetyl-CoA C-acyltransferase (cis-dodec-3-enoyl-CoA) (r_2294), EC 2.3.1.16
   CoA + 3-oxo-cis-tetradec-5-enoyl-CoA => acetyl-CoA + cis-dodec-3-enoyl-CoA  (peroxisome)
   Genes: YIL160C [Seq_4462]
   Evidence: PMID 12697341

75. delta3,delta2-enoyl-CoA isomerase (cis-dodec-3-enoyl-CoA) (r_2298), EC 5.3.3.8
   cis-dodec-3-enoyl-CoA => trans-dodec-2-enoyl-CoA  (peroxisome)
   Genes: YLR284C [Seq_5441]
   Evidence: PMID 12697341

76. 2,4-dienoyl-CoA reductase (trans-2,trans-4-dodecadienoyl-CoA) (r_2303), EC 1.3.1.34
   H+ + NADPH + trans-2,trans-4-dodecadienoyl-CoA => NADP(+) + trans-dodec-3-enoyl-CoA  (peroxisome)
   Genes: YNL202W [Seq_5178]
   Evidence: PMID 12697341

77. isocitrate dehydrogenase (NADP+), peroxisomal (r_0661), EC 1.1.1.42
   isocitrate + NADP(+) => 2-oxoglutarate + CO2 + NADPH  (peroxisome)
   Genes: YDL066W [Seq_4931] or YDL066W [Seq_4932]
   Evidence: PMID 9175438

78. delta3,delta2-enoyl-CoA isomerase (trans-dodec-3-enoyl-CoA) (r_2297), EC 5.3.3.8
   trans-dodec-3-enoyl-CoA => trans-dodec-2-enoyl-CoA  (peroxisome)
   Genes: YLR284C [Seq_5441]
   Evidence: PMID 12697341

79. 2,4-dienoyl-CoA reductase (trans-2,trans-4-tetradecadienoyl-CoA) (r_2304), EC 1.3.1.34
   H+ + NADPH + trans-2,trans-4-tetradecadienoyl-CoA => NADP(+) + trans-tetradec-3-enoyl-CoA  (peroxisome)
   Genes: YNL202W [Seq_5178]
   Evidence: PMID 12697341

80. delta3,delta2-enoyl-CoA isomerase (trans-tetradec-3-enoyl-CoA) (r_2300), EC 5.3.3.8
   trans-tetradec-3-enoyl-CoA => trans-tetradec-2-enoyl-CoA  (peroxisome)
   Genes: YLR284C [Seq_5441]
   Evidence: PMID 12697341

81. fatty acyl-CoA transport via ABC system (C12:0) (r_2219)
   ATP [cytoplasm] + H2O [cytoplasm] + lauroyl-CoA [cytoplasm] => ADP [cytoplasm] + H+ [cytoplasm] + lauroyl-CoA [peroxisome] + phosphate [cytoplasm]
   Genes: YKL188C [Seq_200] and YPL147W [Seq_3237]
   Evidence: PMID 17010456

82. fatty acyl-CoA transport via ABC system (C14:0) (r_2220)
   ATP [cytoplasm] + H2O [cytoplasm] + myristoyl-CoA [cytoplasm] => ADP [cytoplasm] + H+ [cytoplasm] + myristoyl-CoA [peroxisome] + phosphate [cytoplasm]
   Genes: YKL188C [Seq_200] and YPL147W [Seq_3237]
   Evidence: PMID 17010456

83. fatty acyl-CoA transport via ABC system (C16:0) (r_2221)
   ATP [cytoplasm] + H2O [cytoplasm] + palmitoyl-CoA [cytoplasm] => ADP [cytoplasm] + H+ [cytoplasm] + palmitoyl-CoA [peroxisome] + phosphate [cytoplasm]
   Genes: YKL188C [Seq_200] and YPL147W [Seq_3237]
   Evidence: PMID 17010456

84. fatty acyl-CoA transport via ABC system (C16:1) (r_2222)
   ATP [cytoplasm] + H2O [cytoplasm] + palmitoleoyl-CoA(4-) [cytoplasm] => ADP [cytoplasm] + H+ [cytoplasm] + phosphate [cytoplasm] + palmitoleoyl-CoA(4-) [peroxisome]
   Genes: YKL188C [Seq_200] and YPL147W [Seq_3237]
   Evidence: PMID 17010456

85. fatty acyl-CoA transport via ABC system (C18:0) (r_2223)
   ATP [cytoplasm] + H2O [cytoplasm] + stearoyl-CoA [cytoplasm] => ADP [cytoplasm] + H+ [cytoplasm] + phosphate [cytoplasm] + stearoyl-CoA [peroxisome]
   Genes: YKL188C [Seq_200] and YPL147W [Seq_3237]
   Evidence: PMID 17010456

86. fatty acyl-CoA transport via ABC system (C18:1) (r_2224)
   ATP [cytoplasm] + H2O [cytoplasm] + oleoyl-CoA [cytoplasm] => ADP [cytoplasm] + H+ [cytoplasm] + oleoyl-CoA [peroxisome] + phosphate [cytoplasm]
   Genes: YKL188C [Seq_200] and YPL147W [Seq_3237]
   Evidence: PMID 17010456

87. fatty acyl-CoA transport via ABC system (C20:0) (r_2225)
   ATP [cytoplasm] + H2O [cytoplasm] + icosanoyl-CoA [cytoplasm] => ADP [cytoplasm] + H+ [cytoplasm] + phosphate [cytoplasm] + icosanoyl-CoA [peroxisome]
   Genes: YKL188C [Seq_200] and YPL147W [Seq_3237]
   Evidence: PMID 17010456

88. fatty acyl-CoA transport via ABC system (C22:0) (r_2226)
   ATP [cytoplasm] + H2O [cytoplasm] + docosanoyl-CoA [cytoplasm] => ADP [cytoplasm] + H+ [cytoplasm] + phosphate [cytoplasm] + docosanoyl-CoA [peroxisome]
   Genes: YKL188C [Seq_200] and YPL147W [Seq_3237]
   Evidence: PMID 17010456

89. fatty acyl-CoA transport via ABC system (C24:0) (r_2227)
   ATP [cytoplasm] + H2O [cytoplasm] + tetracosanoyl-CoA [cytoplasm] => ADP [cytoplasm] + H+ [cytoplasm] + phosphate [cytoplasm] + tetracosanoyl-CoA [peroxisome]
   Genes: YKL188C [Seq_200] and YPL147W [Seq_3237]
   Evidence: PMID 17010456

90. fatty acyl-CoA transport via ABC system (C26:0) (r_2228)
   ATP [cytoplasm] + H2O [cytoplasm] + hexacosanoyl-CoA [cytoplasm] => ADP [cytoplasm] + H+ [cytoplasm] + hexacosanoyl-CoA [peroxisome] + phosphate [cytoplasm]
   Genes: YKL188C [Seq_200] and YPL147W [Seq_3237]
   Evidence: PMID 17010456

91. acyl-CoA oxidase (hexacosanoyl-CoA) (r_0122), EC 1.3.3.6
   hexacosanoyl-CoA + oxygen => hydrogen peroxide + trans-hexacos-2-enoyl-CoA  (peroxisome)
   Genes: YGL205W [Seq_2351] or YGL205W [Seq_73]